Motor Skills Disorders
Organism: Homo sapiens
Source: DisGeNet, disease

Members (8):
1. AKAP5, CAMKMT, CLN6, DISC1, FGFR2, OGG1, PTEN, SHANK1